Curated chemical-gene interactions, Comparative Toxicogenomics Database
Organism: Homo sapiens

Interactions in context:
- the compound binds to and results in decreased activity of KCNH2 protein (PMID 20071423)
- [Terfenadine co-treated with the compound] binds to and results in decreased activity of KCNH2 protein (PMID 20071423)

Compound: ergotoxin, Centruroides noxius (MeSH C118951)
